Left side:
- 2-aminomuconate 6-semialdehyde [2-aminomuconic 6-semialdehyde zwitterion]: CHEBI:77634; formula C6H7NO3, charge 0; SMILES [NH3+]/C(=C/C=C\C=O)C(=O)[O-]
Right side:
- picolinate: CHEBI:38184; formula C6H4NO2, charge -1; SMILES O=C([O-])c1ccccn1
- H2O [water]: CHEBI:15377; formula H2O, charge 0; SMILES O
- H(+) [hydron]: CHEBI:15378; formula H, charge 1; SMILES [H+]
Reaction SMILES (left to right): [H]C(=O)/C=C\C=C(\[NH3+])C(=O)[O-]>>O=C([O-])C1=NC=CC=C1.[H]O[H].[H+]
Status: approved, chemically balanced.

Literature: PMID:13278331, PMID:14275130

These participants make up RHEA:86795: 2-aminomuconate 6-semialdehyde = picolinate + H2O + H(+)
Cross-references: Reactome R-HSA-9971609.1; MetaCyc RXN-10723; KEGG R11022
Comment: This reaction can occur spontaneously.
